MNXR166160: protein-S-isoprenylcysteine O-methyltransferase

Reaction: [protein]-C-terminal S-[(2E,6E)-farnesyl]-L-cysteine + S-adenosyl-L-methionine = [protein]-C-terminal S-[(2E,6E)-farnesyl]-L-cysteine methyl ester + S-adenosyl-L-homocysteine
Not balanced or not checked.
EC numbers: 2.1.1.100 (protein-S-isoprenylcysteine O-methyltransferase)

The same reaction in each source database:
- Rhea 21672: [protein]-C-terminal S-[(2E,6E)-farnesyl]-L-cysteine + S-adenosyl-L-methionine = [protein]-C-terminal S-[(2E,6E)-farnesyl]-L-cysteine methyl ester + S-adenosyl-L-homocysteine
